RBM17 (RNA binding motif protein 17)
Signalling relations curated in SPIKE. Organism: Homo sapiens.

Interacts with: SF3A2 [PMID 17332742]; SAT1 (IP) [PMID 16189514]